Data on one enzyme class from the literature (BRENDA) (part 9 of 12)
Reaction: dUTP + H2O = dUMP + diphosphate

Variants (continued):
- E81S/T84R (the mutations lead to an increase in the optimal temperature of the enzyme to 55°C); Chlorella virus [Homma 2009]
- F142A (the mutant exhibits very low activity); Saccharomyces cerevisiae [Tchigvintsev 2011]
- F154A (the mutant exhibits approximately 10.5% of the activity of the wild type enzyme); African swine fever virus [Li 2019a]
- F158A (the mutant shows severely decreased catalytic activity compared to the wild type enzyme); Homo sapiens [Pecsi 2010]
- F158W (site-directed mutagenesis, inactive mutant); Homo sapiens [Toth 2007]
- F158W (the mutant shows decreased catalytic activity compared to the wild type enzyme); Homo sapiens [Pecsi 2010]
- F158W (the mutation has no significant effect on the catalytic properties of dUTPase); Homo sapiens [Takacs 2010]
- F166Y (the mutant shows 5.5% of wild type activity); white spot syndrome virus [Zang 2018]
- F273A (the deletion of the flexible C-terminal tail carrying motif V results in a protein completely devoid of enzymatic activity); Human gammaherpesvirus 4 [Freeman 2009]
- F46A (the mutation does not affect the nucleotide hydrolase activity of dUTPase); Plasmodium falciparum [Recio 2011]
- G143STOP (the mutant shows severely reduced activity compared to the wild type enzyme); Mycobacterium tuberculosis [Nagy 2016]
- G82S (allele dut1-1 of gene dut1 possesses a single amino acid substitution in a conserved motif nearby the active site and exhibits a greatly reduced dUTPase activity, dut1-1 single mutant exhibits growth delay and cell cycle abnormalities and shows a strong spontaneous mutator phenotype, the dut1-1 allele is deleterious in wild-type strain and AP sites repair defective mutants, overview. The dut1-1 mutant is a spontaneous mutator that accumulates AT to CG transversions); Saccharomyces cerevisiae [Guillet 2006]
- H145A (the mutant shows decreased catalytic activity compared to the wild type enzyme); Mycobacterium tuberculosis [Pecsi 2010]
- H145W (site-directed mutagenesis, the replacement introduces a 244 sensitive fluorescent label into the binding site. The steady-state kinetics show no difference in the case of the mutant and wild-type enzyme); Mycobacterium tuberculosis [Varga 2008]
- H145W (the mutant shows decreased catalytic activity compared to the wild type enzyme); Mycobacterium tuberculosis [Pecsi 2010]
- H145W (the mutant shows strongly reduced activity compared to the wild type enzyme); Mycobacterium tuberculosis [Nagy 2016]
- H145W (the mutation has no significant effect on the catalytic properties of dUTPase); Mycobacterium tuberculosis [Takacs 2010]
- I117A (the mutation does not affect the nucleotide hydrolase activity of dUTPase); Plasmodium falciparum [Recio 2011]
- K150A (the mutant shows 54% of wild type activity); white spot syndrome virus [Zang 2018]
- K150E (the mutant shows 49% of wild type activity); white spot syndrome virus [Zang 2018]
- K96A (the mutation does not affect the nucleotide hydrolase activity of dUTPase); Plasmodium falciparum [Recio 2011]
- Q114A (the mutant shows essentially the wild type affinity for dUTP and greatly reduced activity); Saccharomyces cerevisiae [Tchigvintsev 2011]
- Q120A (the enzyme activity of the mutant is almost totally abolished); African swine fever virus [Li 2019a]
- Q93H (the mutant enzyme is significantly inhibited by staphylococcal repressor StlSaPIbov1 protein (Ki 0.00000483 mM)); Escherichia coli [Benedek 2019]
- Q93R (the mutant enzyme is significantly inhibited by staphylococcal repressor StlSaPIbov1 protein (Ki 0.0000059 mM)); Escherichia coli [Benedek 2019]
- R111A (the mutant has reduced activity and lower substrate affinity (increased Km) compared to the wild type enzyme); Saccharomyces cerevisiae [Tchigvintsev 2011]
- R116S (the mutant shows 5.2% of wild type activity); Escherichia coli [Zang 2018]
- R137A (the mutant exhibits negligible activity); Saccharomyces cerevisiae [Tchigvintsev 2011]
- R158A (the mutant shows 28% of wild type activity); white spot syndrome virus [Zang 2018]
- R158E (the mutant shows 23% of wild type activity); white spot syndrome virus [Zang 2018]
- R158W (the mutant shows 22% of wild type activity); white spot syndrome virus [Zang 2018]
- R161K (the mutant shows 0.23% of wild type activity); white spot syndrome virus [Zang 2018]
- R24T (the mutant shows 3.6% of wild type activity); white spot syndrome virus [Zang 2018]
- R24T/S115R (the mutant shows 1.8% of wild type activity); white spot syndrome virus [Zang 2018]
- R24T/S115R/D170G (the mutant shows 17% of wild type activity); white spot syndrome virus [Zang 2018]
- R268A (the mutant shows decreased activity compared to the wild type enzyme); Human gammaherpesvirus 4 [Freeman 2009]
- R40K/H145W (the mutant shows severely reduced activity compared to the wild type enzyme); Mycobacterium tuberculosis [Nagy 2016]
- R68A (the mutant exhibits very low activity); Saccharomyces cerevisiae [Tchigvintsev 2011]
- R71A (the mutant exhibits approximately 9.6% of the activity of the wild type enzyme); African swine fever virus [Li 2019a]
- R71E (inactive); white spot syndrome virus [Zang 2018]
- S115R (the mutant shows 13% of wild type activity); white spot syndrome virus [Zang 2018]
- S69A (the mutant exhibits negligible activity); Saccharomyces cerevisiae [Tchigvintsev 2011]
- S72A (site-directed mutagenesis, steady-state kinetic characterization, S72A mutation causes a 725fold reduction in kcat and a 35fold reduction in KM.); Escherichia coli [Palmen 2008]
- S72A (the mutant exhibits approximately 6.5% of the activity of the wild type enzyme); African swine fever virus [Li 2019a]
- T138STOP (the mutant shows severely reduced activity compared to the wild type enzyme); Mycobacterium tuberculosis [Nagy 2016]
- T22R/R116S (the mutant shows 2.5% of wild type activity); Escherichia coli [Zang 2018]
- V160D (the mutant shows 85% of wild type activity); white spot syndrome virus [Zang 2018]
- Y84A (mutation of a strictly conserved residue. Mutant shows a reduced dUTP-binding capacity but retains some enzymatic activity); Dubowvirus dv80alpha [Tormo-Mas 2013]
- Y84F (mutation of a strictly conserved residue, mutant presents almost wild-type dUTP-binding capacity and activity); Dubowvirus dv80alpha [Tormo-Mas 2013]
- Y84I (mutation of a strictly conserved residue. Complete loss of dUTP-binding capacity); Dubowvirus dv80alpha [Tormo-Mas 2013]
- Y88A (the mutant protein is equally active against both dUTP and UTP and has reduced activity and lower substrate affinity (increased Km) compared to the wild type enzyme); Saccharomyces cerevisiae [Tchigvintsev 2011]
- Y94A (the mutant exhibits approximately 10% of the activity of the wild type enzyme); African swine fever virus [Li 2019a]

Subunits:
- molecular structure modeling; Paramecium bursaria Chlorella virus 1 [Zhang 2005]
- the enzyme contains five conserved N-terminal domains; Shrimp white spot syndrome virus [Liu 2005]
- the enzyme interacts with several protein partners in the cell; Drosophila melanogaster [Bekesi 2004]
- x * 16600, calculation from nucleotide sequence; Homo sapiens [McIntosh 1992]
- x * 17400, calculated from amino acid sequence; Fowl adenovirus 9 [Deng 2016]
- x * 174000, about, amino acid sequence calculation; Rana grylio iridovirus [Zhao 2007]
- x * 17836, electrospray ionization mass spectrometry; Mycobacterium tuberculosis [Nagy 2016]
- x * 17966, calculated from amino acid sequence; Mycobacterium tuberculosis [Nagy 2016]
- x * 21000, isozyme 1, SDS-PAGE, x * 23000, isozyme 2, SDS-PAGE; Drosophila melanogaster [Muha 2009]
- x * 22000, recombinant enzyme, SDS-PAGE; Fowl adenovirus 9 [Deng 2016]
- x * 22043, His6-tagged enzyme, calculated from sequence; Pyrococcus woesei [Dabrowski 2003]
- x * 25000, recombinant enzyme, SDS-PAGE; Mycobacterium tuberculosis [Helt 2008]
- x * 38000, SDS-PAGE; Sulfolobus virus STSV2 [Zhu 2014]
- dimer; Escherichia coli, Trypanosoma brucei, Campylobacter jejuni [Palmen 2008, Castillo-Acosta 2008, Musso-Buendia 2009]
- dimer (1 * 45000-50000, SDS-PAGE); Drosophila melanogaster [Giroir 1987]
- dimer (2 * 17700, about, sequence calculation); Thermococcus onnurineus [Cho 2007]
- dimer (2 * 22500, SDS-PAGE); Homo sapiens [Caradonna 1984]
- dimer (2 * 30300, calculated from amino acid sequence); Leishmania major [Hidalgo-Zarco 2001]
- dimer (2 * 30300, recombinant enzyme, SDS-PAGE); Leishmania major [Dominguez-Perez 2004]
- dimer (2 * 31420, calculation from amino acid sequence); Leishmania major [Camacho 2000]
- dimer (2 * 32000, SDS-PAGE, 2 * 32065, calculated from amino acid sequence); Trypanosoma cruzi [Bernier-Villamor 2002]
- dimer (crystal structure analysis); Campylobacter jejuni [Moroz 2004]
- dimer (cyrstal structure analysis, overview); Trypanosoma cruzi [Stout 2004]
- dimer (hinge prolines play a role in oligomer assembly); Drosophila melanogaster [Takacs 2009]
- dimer (homodimer); Staphylococcus aureus, Trypanosoma cruzi, Leishmania major, Campylobacter jejuni [Galperin 2006]
- dimer (two identical subunits, crystal structure analysis); Trypanosoma cruzi [Harkiolaki 2004]
- heterotrimer (dynamic light scattering); Drosophila virilis [Benedek 2016]
- hexamer (composed of two identical trimers, crystal structure analysis); Saccharomyces cerevisiae [Han 2001]
- hexamer (two trimers assemble into a hexamer, crystal structure analysis); Methanocaldococcus jannaschii [Huffman 2003]
- homotrimer; Bacillus subtilis, Drosophila melanogaster, Homo sapiens, Mycobacterium tuberculosis, Escherichia coli, equine infectious anemia virus, white spot syndrome virus, African swine fever virus [Li 2009, Merenyi 2010, Takacs 2010, Palmen 2010, Zang 2018, Li 2019a, Hizi 2015]
- homotrimer (3 * 16100, SDS-PAGE); Streptococcus mutans [Li 2009]
- homotrimer (3 * 16554, calculated from amino acid sequence); Dugesia ryukyuensis [Alam 2019]
- homotrimer (3 * 17000, SDS-PAGE); African swine fever virus [Li 2019b]
- homotrimer (3 * 18100, His tagged enzyme, calculated from amino acid sequence); Saccharomyces cerevisiae [Tchigvintsev 2011]
- homotrimer (folding pattern and active site architecture, overview); Homo sapiens [Vertessy 2009]
- homotrimer (with interfaces formed between subunit surfaces, in the central channel, and by C-terminal beta-strand swapping. Analysis of intersubunit interactions reveals an important cohesive role for the C-terminus); Homo sapiens, Escherichia coli [Takacs 2009]
- homotrimer (x-ray crystallography); Arabidopsis thaliana [Inoguchi 2015]
- monomer; Human gammaherpesvirus 4 [Freeman 2009]
- monomer (1 * 35000, virally induced enzyme, SDS-PAGE); Human alphaherpesvirus 1 [Caradonna 1984]
- monomer (structure modeling, secondary structure analysis); Herpesviridae sp. [Davison 2005]
- monomer or dimer; Homo sapiens [Rotoli 2018]
- monomer overall enzyme fold, the enzyme contains five characteristic sequence motifs and one active site, three-domain structural organization and secondary structure, overview; Human gammaherpesvirus 4 [Tarbouriech 2006]
- tetramer (4 * 16000, SDS-PAGE); Escherichia coli [Shlomai 1978, Hoffmann 1987]
- trimer; Drosophila melanogaster, Escherichia coli, Plasmodium falciparum, Homo sapiens [Takacs 2004, Palmen 2008, Quesada-Soriano 2008, McCarthy 2009, Benedek 2018, Nyiri 2018]
- trimer (3 * 14300, ion spray mass spectroscopy); feline immunodeficiency virus [Prasad 1996, Wagaman 1993]
- trimer (3 * 16000, SDS-PAGE); equine infectious anemia virus [Shao 1997]
- trimer (3 * 16000, recombinant enzyme, SDS-PAGE); Spbetavirus SPbeta [Persson 2005]
- trimer (3 * 16400, calculation from amino acid sequence); Vaccinia virus [Roseman 1996]
- trimer (3 * 176000, recombinant His-tagged enzyme, SDS-PAGE); Paramecium bursaria Chlorella virus 1 [Zhang 2005]
- trimer (3 * 19500, SDS-PAGE); Rattus norvegicus [Hokari 1987]
- trimer (3 * 19800, full length enzyme, 3 * 17200, truncated enzyme, mass spectrometry, gel filtration); Drosophila melanogaster [Kovari 2004a]
- trimer (3 * 23000, recombinant enzyme, SDS-PAGE); Shrimp white spot syndrome virus [Liu 2005]
- trimer (crystal structure); Plasmodium falciparum [Whittingham 2005]
- trimer (each subunit contains an active site); Escherichia coli [Kovari 2004b]
- trimer (each subunit contains an active site, alpha,beta-imino-dUTP which induces an allosteric conformational change within the central threefold channel of the homotrimer); Drosophila melanogaster [Kovari 2004b]
- trimer (homotrimer); Escherichia coli, Saccharomyces cerevisiae, Mycobacterium tuberculosis [Galperin 2006]
- trimer (homotrimer, crystal structure); Mason-Pfizer monkey virus [Barabas 2006]

Molecular weight:
- 136000 Da (gel filtration); Methanocaldococcus jannaschii [Huffman 2003]
- 14300 Da (3 * 14300, ion spray mass spectroscopy); feline immunodeficiency virus [Prasad 1996, Wagaman 1993]
- 16000 Da (3 * 16000, SDS-PAGE); equine infectious anemia virus [Shao 1997]
- 16000 Da (3 * 16000, recombinant enzyme, SDS-PAGE); Spbetavirus SPbeta [Persson 2005]
- 16000 Da (4 * 16000, SDS-PAGE); Escherichia coli [Shlomai 1978, Hoffmann 1987]
- 16100 Da (3 * 16100, SDS-PAGE); Streptococcus mutans [Li 2009]
- 16400 Da (3 * 16400, calculation from amino acid sequence); Vaccinia virus [Roseman 1996]
- 16600 Da (x * 16600, calculation from nucleotide sequence); Homo sapiens [McIntosh 1992]
- 17200 Da (3 * 19800, full length enzyme, 3 * 17200, truncated enzyme, mass spectrometry, gel filtration); Drosophila melanogaster [Kovari 2004a]
- 174000 Da (x * 174000, about, amino acid sequence calculation); Rana grylio iridovirus [Zhao 2007]
- 176000 Da (3 * 176000, recombinant His-tagged enzyme, SDS-PAGE); Paramecium bursaria Chlorella virus 1 [Zhang 2005]
- 17700 Da (2 * 17700, about, sequence calculation); Thermococcus onnurineus [Cho 2007]
- 18100 Da (3 * 18100, His tagged enzyme, calculated from amino acid sequence); Saccharomyces cerevisiae [Tchigvintsev 2011]
- 19500 Da (3 * 19500, SDS-PAGE); Rattus norvegicus [Hokari 1987]
- 19800 Da (3 * 19800, full length enzyme, 3 * 17200, truncated enzyme, mass spectrometry, gel filtration); Drosophila melanogaster [Kovari 2004a]
- 21000 Da (x * 21000, isozyme 1, SDS-PAGE, x * 23000, isozyme 2, SDS-PAGE); Drosophila melanogaster [Muha 2009]
- 22043 Da (x * 22043, His6-tagged enzyme, calculated from sequence); Pyrococcus woesei [Dabrowski 2003]
- 22500 Da (2 * 22500, SDS-PAGE); Homo sapiens [Caradonna 1984]
- 23000 Da (3 * 23000, recombinant enzyme, SDS-PAGE); Shrimp white spot syndrome virus [Liu 2005]
- 23000 Da (x * 21000, isozyme 1, SDS-PAGE, x * 23000, isozyme 2, SDS-PAGE); Drosophila melanogaster [Muha 2009]
- 25000 Da (x * 25000, recombinant enzyme, SDS-PAGE); Mycobacterium tuberculosis [Helt 2008]
- 27000 Da (low molecular weight enzyme form, gel filtration); Bacillus subtilis [Price 1975]
- 30300 Da (2 * 30300, calculated from amino acid sequence); Leishmania major [Hidalgo-Zarco 2001]
- 30300 Da (2 * 30300, recombinant enzyme, SDS-PAGE); Leishmania major [Dominguez-Perez 2004]
- 31420 Da (2 * 31420, calculation from amino acid sequence); Leishmania major [Camacho 2000]
- 32000 Da (2 * 32000, SDS-PAGE, 2 * 32065, calculated from amino acid sequence); Trypanosoma cruzi [Bernier-Villamor 2002]
- 32065 Da (2 * 32000, SDS-PAGE, 2 * 32065, calculated from amino acid sequence); Trypanosoma cruzi [Bernier-Villamor 2002]
- 35000 Da (1 * 35000, virally induced enzyme, SDS-PAGE); Human alphaherpesvirus 1 [Caradonna 1984]
- 36000 Da (gel filtration); Allium cepa [Pardo 1990]
- 38000 Da (x * 38000, SDS-PAGE); Sulfolobus virus STSV2 [Zhu 2014]
- 41000 Da (gel filtration); equine infectious anemia virus [Shao 1997]
- 43000 Da (gel filtration); Homo sapiens [Williams 1979]
- 43000 Da (recombinant enzyme, gel filtration); Thermococcus onnurineus [Cho 2007]
- 45000 Da (gel filtration); Vaccinia virus [Roseman 1996]
- 45000 Da (gel filtration, density gradient centrifugation in presence of MgCl2); Homo sapiens [Caradonna 1984]
- 46000 Da (enzyme from uninfected KB cells, gel filtration); Homo sapiens [Williams 1984b]
- 46000 Da (gel filtration, glycerol density gradient sedimentation); Drosophila melanogaster [Giroir 1987]
- 48000 Da (gel filtration); Acholeplasma laidlawii [Williams 1984a]
- 48000 Da (high molecular weight enzyme form, gel filtration); Bacillus subtilis [Price 1975]
- 48000 Da (recombinant enzyme, gel filtration); Spbetavirus SPbeta [Persson 2005]
- 50000 Da (gel filtration); African swine fever virus [Li 2019b]
- 50500 Da (sedimentation velocity analytical ultracentrifugation); African swine fever virus [Li 2019b]
- 53000 Da (enzyme from HSV-1 infected KB cells, gel filtration); Human alphaherpesvirus 1 [Williams 1984b]
- 54000 Da (recombinant His-tagged enzyme, native PAGE); Paramecium bursaria Chlorella virus 1 [Zhang 2005]
- 54000 Da (truncated enzyme, gel filtration); Drosophila melanogaster [Kovari 2004a]
- 54100 Da (calculated from amino acid sequence); Homo sapiens [Nyiri 2018]
- 56600 Da (gel filtration); Saccharomyces cerevisiae [Tchigvintsev 2011]
- 57900 Da (calculated from amino acid sequence); Drosophila virilis [Benedek 2016]
- 57900 Da (electrospray ionization mass spectrometry); Drosophila virilis [Benedek 2016]
- 58500 Da (sucrose density gradient centrifugation); Rattus norvegicus [Hokari 1987]
- 60000 Da (gel filtration); Rattus norvegicus [Hokari 1982, Hokari 1987]
- 62440 Da (gel filtration); Trypanosoma cruzi [Bernier-Villamor 2002]
- 62850 Da (gel filtration); Leishmania major [Camacho 2000]
- 63000 Da (N-terminally truncated short isoform NTT-DUT); Drosophila melanogaster [Merenyi 2010]
- 64000 Da (SDS-PAGE of cross-linked subunits); Trypanosoma cruzi [Bernier-Villamor 2002]
- 64000 Da (gel filtration); Escherichia coli [Hoffmann 1987]
- 64500 Da (gel filtration, sucrose density gradient centrifugation); Escherichia coli [Shlomai 1978]
- 65000 Da (full length enzyme, gel filtration); Drosophila melanogaster [Kovari 2004a]
- 67000 Da (gel filtration); African swine fever virus [Li 2019a]
- 68000 Da (gel filtration); Homo sapiens [Ingraham 1982]
- 69000 Da (long isoform LD-DUT); Drosophila melanogaster [Merenyi 2010]
- 70000 Da (about, gel filtration); Shrimp white spot syndrome virus [Liu 2005]

Enzyme: EC 3.6.1.23: dUTP diphosphatase.

References:
[Price 1975] Price, A.R.; Frato, J. Bacillus subtilis deoxyuridinetriphosphatase and its bacteriophage PBS2-induced inhibitor (1975), J. Biol. Chem., 250, 8804-8811.
[Shlomai 1978] Shlomai, J.; Kornberg, A. Deoxyuridine triphosphatase of Escherichia coli. Purification, properties, and use as a reagent to reduce uracil incorporation into DNA (1978), J. Biol. Chem., 253, 3305-3312.
[Williams 1979] Williams, M.V.; Cheng, Y. Human deoxyuridine triphosphate nucleotidohydrolase. Purification and characterization of the deoxyuridine triphosphate nucleotidohydrolase from acute lymphocytic leukemia (1979), J. Biol. Chem., 254, 2897-2901.
[Hokari 1982] Hokari, S.; Sakagishi, Y.; Tsukada, K. Enhanced activity of deoxyuridine 5'-triphosphatase in regenerating rat liver (1982), Biochem. Biophys. Res. Commun., 108, 95-101.
[Ingraham 1982] Ingraham, H.A.; Goulian, M. Deoxyuridine triphosphatase: a potential site of interaction with pyrimidine nucleotide analogues (1982), Biochem. Biophys. Res. Commun., 109, 746-752.
[Caradonna 1984] Caradonna, S.J.; Adamkiewicz, D.M. Purification and properties of the deoxyuridine triphosphate nucleotidohydrolase enzyme derived from HeLa S3 cells. Comparison to a distinct dUTP nucleotidohydrolase induced in herpes simplex virus-infected HeLa S3 cells (1984), J. Biol. Chem., 259, 5459-5464.
[Williams 1984a] Williams, M.V.; Pollack, J.D. Purification and characterization of a dUTPase from Acholeplasma laidlawii B-PG9 (1984), J. Bacteriol., 159, 278-282.
[Williams 1984b] Williams, M.V. Deoxyuridine triphosphate nucleotidohydrolase induced by herpes simplex virus type 1. Purification and characterization of induced enzyme (1984), J. Biol. Chem., 259, 10080-10084.
[Giroir 1987] Giroir, L.E.; Deutsch, W.A. Drosophila deoxyuridine triphosphatase. Purification and characterization (1987), J. Biol. Chem., 262, 130-134.
[Hoffmann 1987] Hoffmann, I.; Widstroem, J.; Zeppezauer, M.; Nyman, P.O. Overproduction and large-scale preparation of deoxyuridine triphosphate nucleotidohydrolase from Escherichia coli (1987), Eur. J. Biochem., 164, 45-51.
[Hokari 1987] Hokari, S.; Sakagishi, Y. Purification and characterization of deoxyuridine triphosphate nucleotidohydrolase from anemic rat spleen: a trimer composition of the enzyme protein (1987), Arch. Biochem. Biophys., 253, 350-356.
[Prasad 1996] Prasad, G.S.; McRhee, D.E.; Laco, G.S.; Hasselkus-Light, C.; Elder, J.H.; Stout, C.D. Crystal structure of dUTP pyrophosphatase from feline immunodeficiency virus (1996), Protein Sci., 5, 2429-2437.
[Camacho 2000] Camacho, A.; Hilgado-Zarco, F.; Bernier-Villamor, V.; Ruiz-PeæRez, L.M.; Gonzalez-Pacanowska, D. Properties of Leishmania major dUTP nucleotidohydrolase, a distinct nucleotide-hydrolysing enzyme in kinetoplastids (2000), Biochem. J., 346, 163-168.
[Roseman 1996] Roseman, N.A.; Evans, R.K.; Mayer, E.L.; Rossi, M.A.; Slabaugh, M.B. Purification and characterization of the vaccinia virus deoxyuridine triphosphatase expressed in Escherichia coli (1996), J. Biol. Chem., 271, 23506-23511.
[McIntosh 1992] McIntosh, E.M.; Ager, D.D.; Gadsen, M.H.; Haynes, R.H. Human dUTP pyrophosphatase: cDNA sequence and potential biological importance of the enzyme (1992), Proc. Natl. Acad. Sci. USA, 89, 8020-8024.
[Shao 1997] Shao, H.; Robek, M.D.; Threadgill, D.S.; Mankowski, L.S.; Cameron , C.E.; Fuller, F.J.; Payne, S.L. Characterization and mutational studies of equine infectious anemia virus dUTPase (1997), Biochim. Biophys. Acta, 1339, 181-191.
[Wagaman 1993] Wagaman, P.C.; Hasselkus-Light, C.S.; Henson, M.; Lerner, D.L.; Phillips, T.R.; Elder, J.H. Molecular cloning and characterization of deoxyuridine triphosphatase from feline immunodeficiency virus (FIV) (1993), Virology, 196, 451-457.
[Pardo 1990] Pardo, E.G.; Gutierrez, C Cell cycle-and differentiation stage-dependent variation of dUTPase activity in higher plant cells (1990), Exp. Cell Res., 186, 90-98.
[Huffman 2003] Huffman, J.L.; Li, H.; White, R.H.; Tainer, J.A. Structural basis for recognition and catalysis by the bifunctional dCTP deaminase and dUTPase from Methanococcus jannaschii (2003), J. Mol. Biol., 331, 885-896.
[Han 2001] Han, B.W.; Lee, J.Y.; Yang, J.K.; Lee, B.I.; Suh, S.W. Crystallization and preliminary X-ray crystallographic analysis of deoxyuridine triphosphate nucleotidohydrolase from Saccharomyces cerevisiae (2001), Acta Crystallogr. Sect. D, 57, 1147-1149.
[Bernier-Villamor 2002] Bernier-Villamor, V.; Camacho, A.; Hidalgo-Zarco, F.; Perez, J.; Ruiz-Perez, L.M.; Gonzalez-Pacanowska, D. Characterization of deoxyuridine 5'-triphosphate nucleotidohydrolase from Trypanosoma cruzi (2002), FEBS Lett., 526, 147-150.
[Takacs 2004] Takacs, E.; Grolmusz, V.K.; Vertessy, B.G. A tradeoff between protein stability and conformational mobility in homotrimeric dUTPases (2004), FEBS Lett., 566, 48-54.
[Kovari 2004a] Kovari, J.; Barabas, O.; Takacs, E.; Bekesi, A.; Dubrovay, Z.; Pongracz, V.; Zagyva, I.; Imre, T.; Szabo, P.; Vertessy, B.G. Altered active site flexibility and a structural metal-binding site in eukaryotic dUTPase: kinetic characterization, folding, and crystallographic studies of the homotrimeric Drosophila enzyme (2004), J. Biol. Chem., 279, 17932-17944.
[Moroz 2004] Moroz, O.V.; Harkiolaki, M.; Galperin, M.Y.; Vagin, A.A.; Gonzalez-Pacanowska, D.; Wilson, K.S. The crystal structure of a complex of Campylobacter jejuni dUTPase with substrate analogue sheds light on the mechanism and suggests the "basic module" for dimeric d(C/U)TPases (2004), J. Mol. Biol., 342, 1583-1597.
[Hidalgo-Zarco 2001] Hidalgo-Zarco, F.; Camacho, A.G.; Bernier-Villamor, V.; Nord, J.; Ruiz-Perez, L.M.; Gonzalez-Pacanowska, D. Kinetic properties and inhibition of the dimeric dUTPase-dUDPase from Leishmania major (2001), Protein Sci., 10, 1426-1433.
[Harkiolaki 2004] Harkiolaki, M.; Dodson, E.J.; Bernier-Villamor, V.; Turkenburg, J.P.; Gonzalez-Pacanowska, D.; Wilson, K.S. The crystal structure of Trypanosoma cruzi dUTPase reveals a novel dUTP/dUDP binding fold (2004), Structure, 12, 41-53.
[Barabas 2006] Barabas, O.; Nemeth, V.; Vertessy, B.G. Crystallization and preliminary X-ray studies of dUTPase from Mason-Pfizer monkey retrovirus (2006), Acta Crystallogr. Sect. F, F62, 399-401.
[Dominguez-Perez 2004] Dominguez-Perez, I.; Tellez-Sanz, R.; Leal, I.; Ruiz-Perez, L.M.; Gonzalez-Pacanowska, D.; Garcia-Fuentes, L. Calorimetric determination of thermodynamic parameters of 2-dUMP binding to Leishmania major dUTPase (2004), Biochim. Biophys. Acta, 1702, 33-40.
[Bekesi 2004] Bekesi, A.; Zagyva, I.; Hunyadi-Gulyas, E.; Pongracz, V.; Kovari, J.; Nagy, A.O.; Erdei, A.; Medzihradszky, K.F.; Vertessy, B.G. Developmental regulation of dUTPase in Drosophila melanogaster (2004), J. Biol. Chem., 279, 22362-22370.
[Davison 2005] Davison, A.J.; Stow, N.D. New genes from old: redeployment of dUTPase by herpesviruses (2005), J. Virol., 79, 12880-12892.
[Zhang 2005] Zhang, Y.; Moriyama, H.; Homma, K.; Van Etten, J.L. Chlorella virus-encoded deoxyuridine triphosphatases exhibit different temperature optima (2005), J. Virol., 79, 9945-9953.
[Galperin 2006] Galperin, M.Y.; Moroz, O.V.; Wilson, K.S.; Murzin, A.G. House cleaning, a part of good housekeeping (2006), Mol. Microbiol., 59, 5-19.
[Kovari 2004b] Kovari, J.; Imre, T.; Szabo, P.; Vertessy, B.G. Mechanistic studies of dUTPases (2004), Nucleosides Nucleotides Nucleic Acids, 23, 1475-1479.
[Persson 2005] Persson, R.; McGeehan, J.; Wilson, K.S. Cloning, expression, purification, and characterisation of the dUTPase encoded by the integrated Bacillus subtilis temperate bacteriophage SPbeta (2005), Protein Expr. Purif., 42, 92-99.
[Stout 2004] Stout, C.D. Induced fit, drug design, and dUTPase (2004), Structure, 12, 2-3.
[Whittingham 2005] Whittingham, J.L.; Leal, I.; Nguyen, C.; Kasinathan, G.; Bell, E.; Jones, A.F.; Berry, C.; Benito, A.; Turkenburg, J.P.; Dodson, E.J.; Perez, L.M.; Wilkinson, A.J.; Johansson, N.G.; Brun, R.; Gilbert, I.H.; Pacanowska, D.G.; Wilson, K.S. dUTPase as a platform for antimalarial drug design: structural basis for the selectivity of a class of nucleoside inhibitors (2005), Structure, 13, 329-338.
[Tarbouriech 2006] Tarbouriech, N.; Buisson, M.; Seigneurin, J.; Cusack, S.; Burmeister, W.P. The monomeric dUTPase from Epstein-Barr virus mimics trimeric dUTPases (2006), Structure, 14, 623.
[Liu 2005] Liu, X.; Yang, F. Identification and function of a shrimp white spot syndrome virus (WSSV) gene that encodes a dUTPase (2005), Virus Res., 110, 21-30.
[Zhao 2007] Zhao, Z.; Ke, F.; Gui, J.; Zhang, Q. Characterization of an early gene encoding for dUTPase in Rana grylio virus (2007), Virus Res., 123, 128-137.
[Varga 2008] Varga, B.; Barabas, O.; Takacs, E.; Nagy, N.; Nagy, P.; Vertessy, B.G. Active site of mycobacterial dUTPase: structural characteristics and a built-in sensor (2008), Biochem. Biophys. Res. Commun., 373, 8-13.
[Toth 2007] Toth, J.; Varga, B.; Kovacs, M.; Malnasi-Csizmadia, A.; Vertessy, B.G. Kinetic mechanism of human dUTPase, an essential nucleotide pyrophosphatase enzyme (2007), J. Biol. Chem., 282, 33572-33582.
[Helt 2008] Helt, S.S.; Thymark, M.; Harris, P.; Aagaard, C.; Dietrich, J.; Larsen, S.; Willemoes, M. Mechanism of dTTP inhibition of the bifunctional dCTP deaminase:dUTPase encoded by Mycobacterium tuberculosis (2008), J. Mol. Biol., 376, 554-569.
[Cho 2007] Cho, Y.; Lee, H.S.; Kim, Y.J.; Kang, S.G.; Kim, S.J.; Lee, J.H. Characterization of a dUTPase from the hyperthermophilic archaeon Thermococcus onnurineus NA1 and its application in polymerase chain reaction amplification (2007), Mar. Biotechnol., 9, 450-458.
[Guillet 2006] Guillet, M.; Van Der Kemp, P.A.; Boiteux, S. dUTPase activity is critical to maintain genetic stability in Saccharomyces cerevisiae (2006), Nucleic Acids Res., 34, 2056-2066.
[Vertessy 2009] Vertessy, B.G.; Toth, J. Keeping uracil out of DNA: physiological role, structure and catalytic mechanism of dUTPases (2009), Acc. Chem. Res., 42, 97-106.
[Li 2009] Li, G.L.; Wang, J.; Li, L.F.; Su, X.D. Crystallization and preliminary X-ray analysis of three dUTPases from Gram-positive bacteria (2009), Acta Crystallogr. Sect. F, 65, 339-342.
[Muha 2009] Muha, V.; Zagyva, I.; Venkei, Z.; Szabad, J.; Vertessy, B.G. Nuclear localization signal-dependent and -independent movements of Drosophila melanogaster dUTPase isoforms during nuclear cleavage (2009), Biochem. Biophys. Res. Commun., 381, 271-275.
[Palmen 2008] Palmen, L.G.; Becker, K.; Buelow, L.; Kvassman, J.O. A double role for a strictly conserved serine: further insights into the dUTPase catalytic mechanism (2008), Biochemistry, 47, 7863-7874.
[Quesada-Soriano 2008] Quesada-Soriano, I.; Leal, I.; Casas-Solvas, J.M.; Vargas-Berenguel, A.; Baron, C.; Ruiz-Perez, L.M.; Gonzalez-Pacanowska, D.; Garcia-Fuentes, L. Kinetic and thermodynamic characterization of dUTP hydrolysis by Plasmodium falciparum dUTPase (2008), Biochim. Biophys. Acta, 1784, 1347-1355.
[McCarthy 2009] McCarthy, O.; Musso-Buendia, A.; Kaiser, M.; Brun, R.; Ruiz-Perez, L.M.; Johansson, N.G.; Pacanowska, D.G.; Gilbert, I.H. Design, synthesis and evaluation of novel uracil acetamide derivatives as potential inhibitors of Plasmodium falciparum dUTP nucleotidohydrolase (2009), Eur. J. Med. Chem., 44, 678-688.
[Takacs 2009] Takacs, E.; Barabas, O.; Petoukhov, M.V.; Svergun, D.I.; Vertessy, B.G. Molecular shape and prominent role of beta-strand swapping in organization of dUTPase oligomers (2009), FEBS Lett., 583, 865-871.
[Castillo-Acosta 2008] Castillo-Acosta, V.M.; Estevez, A.M.; Vidal, A.E.; Ruiz-Perez, L.M.; Gonzalez-Pacanowska, D. Depletion of dimeric all-alpha dUTPase induces DNA strand breaks and impairs cell cycle progression in Trypanosoma brucei (2008), Int. J. Biochem. Cell Biol., 40, 2901-2913.
[Musso-Buendia 2009] Musso-Buendia, J.A.; Vidal, A.E.; Kasinthan, G.; Nguyen, C.; Carrero-Lerida, J.; Ruiz-Perez, L.M.; Wilson, K.; Johansson, N.G.; Gilbert, I.H.; Gonzalez-Pacanowska, D. Kinetic properties and inhibition of the dimeric dUTPase-dUDPase from Campylobacter jejuni (2009), J. Enzyme Inhib. Med. Chem., 24, 111-116.
[Homma 2009] Homma, K.; Moriyama, H. Crystallization and crystal-packing studies of Chlorella virus deoxyuridine triphosphatase (2009), Acta Crystallogr. Sect. F, 65, 1030-1034.
[Merenyi 2010] Merenyi, G.; Konya, E.; Vertessy, B.G. Drosophila proteins involved in metabolism of uracil-DNA possess different types of nuclear localization signals (2010), FEBS J., 277, 2142-2156.
[Takacs 2010] Takacs, E.; Nagy, G.; Leveles, I.; Harmat, V.; Lopata, A.; Toth, J.; Vertessy, B.G. Direct contacts between conserved motifs of different subunits provide major contribution to active site organization in human and mycobacterial dUTPases (2010), FEBS Lett., 584, 3047-3054.
[Freeman 2009] Freeman, L.; Buisson, M.; Tarbouriech, N.; Van der Heyden, A.; Labbe, P.; Burmeister, W.P. The flexible motif V of Epstein-Barr virus deoxyuridine 5'-triphosphate pyrophosphatase is essential for catalysis (2009), J. Biol. Chem., 284, 25280-25289.
[Palmen 2010] Palmen, L.G.; Kvassman, J.O. Differential inhibition of homotrimeric dUTPases by the 3-azido derivative of dideoxy-UTP (2010), J. Enzyme Inhib. Med. Chem., 25, 146-150.
[Pecsi 2010] Pecsi, I.; Leveles, I.; Harmat, V.; Vertessy, B.G.; Toth, J. Aromatic stacking between nucleobase and enzyme promotes phosphate ester hydrolysis in dUTPase (2010), Nucleic Acids Res., 38, 7179-7186.
[Tchigvintsev 2011] Tchigvintsev, A.; Singer, A.U.; Flick, R.; Petit, P.; Brown, G.; Evdokimova, E.; Savchenko, A.; Yakunin, A.F. Structure and activity of the Saccharomyces cerevisiae dUTP pyrophosphatase DUT1, an essential housekeeping enzyme (2011), Biochem. J., 437, 243-253.
[Recio 2011] Recio, E.; Musso-Buendia, A.; Vidal, A.E.; Ruda, G.F.; Kasinathan, G.; Nguyen, C.; Ruiz-Perez, L.M.; Gilbert, I.H.; Gonzalez-Pacanowska, D. Site-directed mutagenesis provides insights into the selective binding of trityl derivatives to Plasmodium falciparum dUTPase (2011), Eur. J. Med. Chem., 46, 3309-3314.
[Dabrowski 2003] Dabrowski, S.; Kiaer Ahring, B. Cloning, expression, and purification of the His6-tagged hyper-thermostable dUTPase from Pyrococcus woesei in Escherichia coli: application in PCR (2003), Protein Expr. Purif., 31, 72-78.
[Zhu 2014] Zhu, G.; Wei, Y.; Zhang, Q.; Ji, X.; Lin, L. Expression and enzyme activity of Sulfolobus virus dUTPase gene (2014), Chin. J. Appl. Environ. Biol., 20, 712-716.
[Tormo-Mas 2013] Tormo-Mas, M.A.; Donderis, J.; Garcia-Caballer, M.; Alt, A.; Mir-Sanchis, I.; Marina, A.; Penades, J.R. Phage dUTPases control transfer of virulence genes by a proto-oncogenic G protein-like mechanism (2013), Mol. Cell, 49, 947-958.
[Benedek 2019] Benedek, A.; Temesvary-Kis, F.; Khatanbaatar, T.; Leveles, I.; Suranyi, E.V.; Szabo, J.E.; Wunderlich, L.; Vertessy, B.G. The role of a key amino acid position in species-specific proteinaceous dUTPase inhibition (2019), Biomolecules, 9, 221 .
[Alam 2019] Alam, M.S.; Moriyama, H.; Matsumoto, M. Enzyme kinetics of dUTPase from the planarian Dugesia ryukyuensis (2019), BMC Res. Notes, 12, 163 .
[Inoguchi 2015] Inoguchi, N.; Chaiseeda, K.; Yamanishi, M.; Kim, M.K.; Jang, Y.; Bajaj, M.; Chia, C.P.; Becker, D.F.; Moriyama, H. Structural insights into the mechanism defining substrate affinity in Arabidopsis thaliana dUTPase the role of tryptophan 93 in ligand orientation (2015), BMC Res. Notes, 8, 784 .
[Benedek 2016] Benedek, A.; Horvath, A.; Hirmondo, R.; Ozohanics, O.; Bekesi, A.; Modos, K.; Revesz, A.; Vekey, K.; Nagy, G.N.; Vertessy, B.G. Potential steps in the evolution of a fused trimeric all-beta dUTPase involve a catalytically competent fused dimeric intermediate (2016), FEBS J., 283, 3268-3286 .
[Benedek 2018] Benedek, A.; Poeloeskei, I.; Ozohanics, O.; Vekey, K.; Vertessy, B.G. The Stl repressor from Staphylococcus aureus is an efficient inhibitor of the eukaryotic fruitfly dUTPase (2018), FEBS Open Bio, 8, 158-167 .
[Nagy 2016] Nagy, G.N.; Suardiaz, R.; Lopata, A.; Ozohanics, O.; Vekey, K.; Brooks, B.R.; Leveles, I.; Toth, J.; Vertessy, B.G.; Rosta, E. Structural characterization of arginine fingers identification of an arginine finger for the pyrophosphatase dUTPases (2016), J. Am. Chem. Soc., 138, 15035-15045 .
[Zang 2018] Zang, K.; Li, F.; Ma, Q. The dUTPase of white spot syndrome virus assembles its active sites in a noncanonical manner (2018), J. Biol. Chem., 293, 1088-1099 .
[Li 2019a] Li, G.; Wang, C.; Yang, M.; Cao, L.; Fu, D.; Liu, X.; Sun, D.; Chen, C.; Wang, Y.; Jia, Z.; Yang, C.; Guo, Y.; Rao, Z. Structural insight into the African swine fever virus dUTPase reveals a novel folding pattern in the dUTPase family (2019), J. Virol., 94, e01698-19 .
[Li 2019b] Li, C.; Chai, Y.; Song, H.; Weng, C.; Qi, J.; Sun, Y.; Gao, G.F. Crystal structure of African swine fever virus dUTPase reveals a potential drug target (2019), mBio, 10, e02483-19 .
[Rotoli 2018] Rotoli, S.M.; Jones, J.L.; Caradonna, S.J. Cysteine residues contribute to the dimerization and enzymatic activity of human nuclear dUTP nucleotidohydrolase (nDut) (2018), Protein Sci., 27, 1797-1809 .
[Hizi 2015] Hizi, A.; Herzig, E. dUTPase the frequently overlooked enzyme encoded by many retroviruses (2015), Retrovirology, 12, 70 .
[Nyiri 2018] Nyiri, K.; Mertens, H.D.T.; Tihanyi, B.; Nagy, G.N.; Kohegyi, B.; Matejka, J.; Harris, M.J.; Szabo, J.E.; Papp-Kadar, V.; Nemeth-Pongracz, V.; Ozohanics, O.; Vekey, K.; Svergun, D.I.; Borysik, A.J.; Vertessy, B.G. Structural model of human dUTPase in complex with a novel proteinaceous inhibitor (2018), Sci. Rep., 8, 4326 .
[Deng 2016] Deng, L.; Qin, X.; Krell, P.; Lu, R.; Sharif, S.; Nagy, E. Characterization and functional studies of fowl adenovirus 9 dUTPase (2016), Virology, 497, 251-261 .